Reaction: Triacylglycerol (16:1(9Z)/16:1(9Z)/16:1(9Z)) (MNXM1094195) + CoA (MNXM727276) = (9Z)-hexadecenoyl-CoA (MNXM1364251) + 1,2-Diacyl-sn-glycerol (dihexadec-9-enoyl, n-C16:1) (MNXM3774)
Not balanced or not checked.
Compounds:
- Triacylglycerol (16:1(9Z)/16:1(9Z)/16:1(9Z)) (MNXM1094195; biggM:tag1619Z1619Z1619Z)
- CoA (MNXM727276; chebi:57287), C21H32N7O16P3S, charge -4, SMILES CC(C)(COP(=O)([O-])OP(=O)([O-])OC[C@H]1O[C@@H](N2C=NC3=C2N=CN=C3N)[C@H](O)[C@@H]1OP(=O)([O-])[O-])[C@@H](O)C(=O)NCCC(=O)NCCS
- (9Z)-hexadecenoyl-CoA (MNXM1364251; chebi:61540), C37H60N7O17P3S, charge -4, SMILES CCCCCC/C=C\CCCCCCCC(=O)SCCNC(=O)CCNC(=O)[C@H](O)C(C)(C)COP(=O)([O-])OP(=O)([O-])OC[C@H]1O[C@@H](N2C=NC3=C2N=CN=C3N)[C@H](O)[C@@H]1OP(=O)([O-])[O-]
- 1,2-Diacyl-sn-glycerol (dihexadec-9-enoyl, n-C16:1) (MNXM3774; biggM:12dgr161), C35H64O5, charge 0, SMILES CCCCCCC=CCCCCCCCC(=O)OCC(CO)OC(=O)CCCCCCCC=CCCCCCC

The same reaction in each source database:
- BiGG: Coenzyme A + Triacylglycerol (16:1(9Z)/16:1(9Z)/16:1(9Z)) = 1,2-Diacyl-sn-glycerol (dihexadec-9-enoyl, n-C16:1) + Hexadecenoyl-CoA (n-C16:1CoA)

Names: Acyl-CoA: diacylglycerol acyltransferase (16:1(9Z)/16:1(9Z)/16:1(9Z))

Source identifiers: BiGG ACOADAGAT_HDE_HDE_HDE_c
MetaNetX MNXR154281
